Pathway figure: Signaling pathway involved in regulating macrophage polarization in HFpEF
Paper: Modulation of Macrophage Polarization by Traditional Chinese Medicine in HFpEF: A Review of Mechanisms and Therapeutic Potentials. Chunqiu Liu, et al. Pharmaceuticals (Basel). 2025 Sep;18(9). PMC12472998, F3
Possible Homo sapiens genes, matched automatically to the figure's text: TNF, TLR4, MYD88, IRAK4, IRAK1, SMAD2, SMAD3, TRAF6, NLRP3, SMAD4

Caption: The signaling pathway involved in regulating macrophage polarization in HFpEF. ASC: apoptosis-associated speck-like protein containing a CARD; NLRP3: NOD-like receptor family pyrin domain-containing 3; TLR4: Toll-like receptor 4; TRIF: TIR domain-containing adapter-inducing interferon-β; RIP1: receptor-interacting protein 1; TRAF6: TNF receptor-associated factor 6; IL-1R: interleukin-1 receptor; Myd88: myeloid differentiation primary response 88; IRAK1/4: interleukin-1 receptor-associated kinase 1/4; TAK1: transforming growth factor-beta-activated kinase 1; TAB: TAK1-binding protein; IκBα: inhibitor of nuclear factor kappa-B alpha; IKK: IκB kinase; NF-κB: nuclear factor kappa-light-chain-enhancer of activated B cells; NEMO: NF-κB essential modulator; TGFBα: transforming growth factor beta alpha; ASK1: apoptosis signal-regulating kinase 1; MKK3/6: mitogen-activated protein kinase kinase 3/6; TNFR: tumor necrosis factor receptor; MLK: mixed-lineage kinase; MEKK1: mitogen-activated protein kinase 1; JNK: c-Jun N-terminal kinase; RTK: receptor tyrosine kinase; Ras: rat sarcoma virus protein; Raf: rapidly accelerated fibrosarcoma; ERK: extracellular signal-regulated kinase; eNOS: endothelial nitric oxide synthase; NO: nitric oxide; sGC: soluble guanylate cyclase; GTP: guanosine triphosphate; cGMP: cyclic guanosine monophosphate; PKG: protein kinase G; GPCR: G protein-coupled receptor; PI3K: phosphoinositide 3-kinase; PIP3: phosphatidylinositol (3,4,5)-trisphosphate; Akt: protein kinase B; MTORC: mechanistic target of rapamycin complex
